MNXR185643: reaction in the MetaNetX namespace

Reaction: beta-D-apiofuranosyl-(1->6)-D-glucose (MNXM1106905) + 7-hydroxyisoflavones (MNXM734635) = Apiofuranosylglu-7-hydroxyisoflavonoids (MNXM744394) + H2O (WATER)
Mass and charge balanced.
Compounds:
- beta-D-apiofuranosyl-(1->6)-D-glucose (MNXM1106905; metacycM:CPD-9004), C11H20O10, charge 0, SMILES OC[C@@]1(O)CO[C@@H](OC[C@H]2O[C@@H](O)[C@H](O)[C@@H](O)[C@@H]2O)[C@@H]1O
- 7-hydroxyisoflavones (MNXM734635; seedM:cpd22209), C15H4O3*8, charge 0, SMILES [*]C1=CC(C2C(=O)C3=C([*])C([*])=C(O)C([*])=C3OC2[*])=C([*])C([*])=C1[*]
- Apiofuranosylglu-7-hydroxyisoflavonoids (MNXM744394; seedM:cpd37261), C26H22O12*8, charge 0, SMILES [*]C1=CC(C2C(=O)C3=C([*])C([*])=C(O[C@@H]4O[C@@H](CO[C@@H]5OC[C@](O)(CO)[C@H]5O)[C@@H](O)[C@H](O)[C@H]4O)C([*])=C3OC2[*])=C([*])C([*])=C1[*]
- H2O (WATER; mnx:WATER), H2O, charge 0, SMILES [H]O[H]

The same reaction in each source database:
- ModelSEED rxn44285: H2O + Apiofuranosylglu-7-hydroxyisoflavonoids = 7-hydroxyisoflavones + beta-D-apiofuranosyl-(1->6)-D-glucose
